Ortholog: transcriptional repressor NF-X1
KEGG ortholog K12236
Symbol: NFX1

Pathways:
- Human papillomavirus infection (map05165)

Functional classification:
- KEGG Orthology (KO) > Brite Hierarchies > Protein families: genetic information processing > Transcription factors
- KEGG Orthology (KO) > Brite Hierarchies > Protein families: genetic information processing > Ubiquitin system
- Transcription factors > Eukaryotic type > Zinc finger > Other zinc fingers
- Ubiquitin system > Ubiquitin ligases (E3) > Single Ring-finger type E3 > NFX1 proteins

Genes in model organisms:
- Homo sapiens (human): NFX1
- Mus musculus (house mouse): Nfx1
- Drosophila melanogaster (fruit fly): stc
- Caenorhabditis elegans (nematode): nfx-1
- Saccharomyces cerevisiae (budding yeast): FAP1
- Arabidopsis thaliana (thale cress): NFXL1
- Rattus norvegicus (rat): Nfx1
- Danio rerio (zebrafish): nfx1
- Schizosaccharomyces pombe (fission yeast): SPOM_SPCC18.03
- Oryza sativa japonica (Japanese rice): 4340659

References:
- Lorick KL et al. RING fingers mediate ubiquitin-conjugating enzyme (E2)-dependent ubiquitination. Proc Natl Acad Sci U S A 96:11364-9 (1999) doi:10.1073/pnas.96.20.11364
- Gewin L et al. Identification of a novel telomerase repressor that interacts with the human papillomavirus type-16 E6/E6-AP complex. Genes Dev 18:2269-82 (2004) doi:10.1101/gad.1214704
